ELK1
Organism: Homo sapiens

Complexes listed under this subunit:
- ELK1 x2 [PDB; PDB:1dux]
- ELK1-SAP1a-EWS-FLI-FLI complex: ELK1, ELK4, FLI1, Q16198 [CORUM; PMID 9010223]